7,12-benz(a)anthraquinone
Danio rerio, Comparative Toxicogenomics Database, MeSH C077646

7,12-benz(a)anthraquinone results in increased expression of mRNA:
- cyp1a, cyp1b1, cyp1c1, cyp1c2, gclc, gclm, gpx1a, gpx1b, gpx8, gstp1.2, gstp1.1, hmox1a, nfe2l2a, nqo1, sod1, sod2 (PMID 23684558)
- ahr2, ahrrb, arg2, bach1a, cited2, ctsl.1, cxcr4b, fgf7, igfbp1a, lepr, myca, nfe2l1a, nocta, sult6b1, wfikkn1 (PMID 26141390)

7,12-benz(a)anthraquinone results in increased expression of protein:
- cyp1a (PMID 23684558)

7,12-benz(a)anthraquinone results in decreased expression of mRNA:
- klf9 (PMID 26141390)

Interactions in context:
- AHR1A gene mutant form inhibits the reaction [7,12-benz(a)anthraquinone results in increased expression of CYP1A protein] (PMID 23684558)
- 7,12-benz(a)anthraquinone binds to and results in increased activity of AHR2 protein (PMID 26141390)
- AHR2 affects the reaction [7,12-benz(a)anthraquinone results in increased expression of ARG2 mRNA] (PMID 26141390)
- AHR2 affects the reaction [7,12-benz(a)anthraquinone results in increased expression of CYP1B1 mRNA] (PMID 26141390)
- AHR2 affects the reaction [7,12-benz(a)anthraquinone results in increased expression of GSTP2 mRNA] (PMID 26141390)
- AHR2 affects the reaction [7,12-benz(a)anthraquinone results in increased expression of IGFBP1A mRNA] (PMID 26141390)
- AHR2 affects the reaction [7,12-benz(a)anthraquinone results in increased expression of WFIKKN1 mRNA] (PMID 26141390)
- AHR2 affects the susceptibility to 7,12-benz(a)anthraquinone (PMID 26141390)
- AHR2 gene mutant form inhibits the reaction [7,12-benz(a)anthraquinone results in increased expression of CYP1A protein] (PMID 23684558)

Effects on cell and tissue processes:
- 7,12-benz(a)anthraquinone results in decreased embryonic body morphogenesis, in Embryo, Nonmammalian (PMID 26141390)
- AHR2 affects the reaction [7,12-benz(a)anthraquinone results in decreased embryonic body morphogenesis], in Embryo, Nonmammalian (PMID 26141390)
